geranylgeranyl-diphosphate diphosphate-lyase [cyclizing, (-)-spiroviolene-forming]
KEGG reaction R11823

Equation
Geranylgeranyl diphosphate <=> (-)-Spiroviolene + Diphosphate

Compounds
Diphosphate (C00013, H4P2O7)
Geranylgeranyl diphosphate (C00353, C20H36O7P2)
(-)-Spiroviolene (C21661)

Enzymes
(-)-spiroviolene synthase (EC 4.2.3.158)

Cross-references
RHEA: 53623
